Organism: Pseudomonas aeruginosa PAO1
Location: Cytoplasmic

Protein: conserved hypothetical protein (PA5227); also called ygfE